Target: SLC31A2
Organism: Homo sapiens
Identifier: O15432
Protein name: Protein SLC31A2

Regulation collected from pathway and interaction resources:
1. AR (Androgen receptor) regulates transcription of SLC31A2 [HTRIdb; PMID 20610535]

Intercellular roles and location: intracellular, receptor, transmembrane